# Map3k3 (mitogen-activated protein kinase kinase kinase 3)

Organism: Mus musculus
Source: PhosphoSitePlus regulatory sites

Modified sites with a known effect (3):
- S166 phosphorylation: EPRSRHLsVSSQNPG | function: enzymatic activity, inhibited | PMID 12761204
- S337 phosphorylation: DPRGRLRsADSENAL | function: enzymatic activity, inhibited | PMID 12761204
- S526 phosphorylation: MSGTGIRsVTGTPYW | domain Pkinase | function: enzymatic activity, induced | protein binding: 14-3-3 epsilon (induced) | note: interaction with 14-3-3 epsilon prevents dephosphorylation of  S526.  critical site for activation of ERK, p38 and JNK kinases. | PMID 16407301

Protein type: EC 2.7.11.25; KINASE; Kinase, protein; Protein kinase, STE; Protein kinase, Ser/Thr (non-receptor)
UniProt: Q61084
